FABP3 (Homo sapiens): relations recorded in Comparative Toxicogenomics Database
This database curates links between chemicals and genes. Its gene-to-gene pairs are inferred by rule, often only because both genes are linked to the same chemical, so the cited papers may not show a direct effect.

FABP3 has its expression controlled by NOG [PMID 27188386].
FABP3 is affected by 2-palmitoylglycerol [PMID 37199045]; 4,4'-sulfonyldiphenol [PMID 27685785, 34186270]; 5-aza-2'-deoxycytidine [PMID 23300844]; Bisphenol B [PMID 34186270]; CGP 52608 [PMID 28238834]; N-methyl-4-phenylpyridinium [PMID 24810058]; Phosphorus [PMID 17715259]; Vitamin E [PMID 19244175]; aristolochic acid A [PMID 33212167]; belinostat [PMID 27188386]; benzatropine [PMID 34122009]; benzo[a]pyrene [PMID 27901495]; bezafibrate [PMID 15708366]; bisphenol A [PMID 24105817, 27685785, 28079927, 30951980, 31715268, 32145629 and 4 more]; chromium(6+) [PMID 17382205]; cisplatin [PMID 23300844]; cobalt dichloride [PMID 15708366]; cyclosporin A [PMID 27989131]; deoxynivalenol [PMID 31863870]; dexamethasone [PMID 25047013]; dioxygen [PMID 24236059, 25596134, 34648812]; dorsomorphin [PMID 27188386]; doxorubicin [PMID 29803840]; entinostat [PMID 26272509, 27188386]; ethylparaben [PMID 37690743].
FABP3 is affected by fluoxetine [PMID 37386098]; haloperidol [PMID 34122009]; ifosfamide [PMID 25596134]; iohexol [PMID 29705293]; iopamidol [PMID 29705293]; linoleic acid [PMID 15708366]; methamphetamine [PMID 25290377]; methylisothiazolinone [PMID 31629900]; methylmercury chloride [PMID 28001369]; nickel sulfate [PMID 17382205, 22714537]; paclitaxel [PMID 34648812]; panobinostat [PMID 26272509, 27188386]; polychlorobiphenyl [PMID 21334430]; potassium chromate [PMID 17382205]; potassium dichromate [PMID 11678601]; rotenone [PMID 29955902]; sodium arsenite [PMID 25879800]; sodium dodecyl sulfate [PMID 31734321]; sulforaphane [PMID 31838189]; sunitinib [PMID 31533062]; triclosan [PMID 30510588]; troglitazone [PMID 9709955, 11162573]; valproic acid [PMID 23179753, 24383497, 28001369, 29154799]; vorinostat [PMID 26272509, 27188386].
FABP3 is in a complex with RORA.